SLC6A2
Organism: Homo sapiens
Identifier: P23975
Protein name: Sodium-dependent noradrenaline transporter

Regulation collected from pathway and interaction resources:
MAPK14 (Mitogen-activated protein kinase 14) acts on SLC6A2 [PhosphoSite; PMID 21498515, 28017803]
PRKCA (Protein kinase C alpha type) acts on SLC6A2 [PhosphoSite; PMID 16740633, 23979140]
PICK1 (PRKCA-binding protein) acts on SLC6A2 [Lit-BM-17, PDZBase, SPIKE; PMID 11343649]
Signalling regulators without a cited paper, each acts on SLC6A2: PRKCE [PhosphoSite, iPTMnet]
PHOX2A (Paired mesoderm homeobox protein 2A) induces transcription of SLC6A2 [ExTRI, PAZAR, TFactS; PMID 11923423, 21241805]
CEBPB (CCAAT/enhancer-binding protein beta) induces transcription of SLC6A2 [ExTRI, NTNU.Curated; PMID 21883217]
CTNNB1 (Catenin beta-1) induces transcription of SLC6A2 [TFactS; PMID 12782598]
NR3C1 (Glucocorticoid receptor) induces transcription of SLC6A2 [ExTRI, NTNU.Curated; PMID 21883217]
PHOX2B (Paired mesoderm homeobox protein 2B) induces transcription of SLC6A2 [GOA; PMID 19573018]
SNAI2 (Zinc finger protein SNAI2) regulates transcription of SLC6A2 [PAZAR; PMID 1714605]
USF1 (Upstream stimulatory factor 1) regulates transcription of SLC6A2 [PAZAR; PMID 11333263]
USF2 (Upstream stimulatory factor 2) regulates transcription of SLC6A2 [PAZAR; PMID 11333263]
10041551 inhibits SLC6A2 [SIGNOR; PMID 20223878]
Small molecules without a cited paper, each acts on SLC6A2: 71184 [CancerDrugsDB]
Phosphorylation at Thr30 by MAPK14 [PhosphoSite]
Phosphorylation at Thr258 by PRKCA [PhosphoSite]
Phosphorylation at Ser259 by PRKCE [PhosphoSite]; PRKCA [PhosphoSite]

Intercellular roles and location: cell surface, cell surface ligand, extracellular, intracellular, plasma membrane, receptor, transmembrane, transporter